Complex analysis of the personalized pharmacotherapy in the management of COVID-19 patients and suggestions for applications of predictive, preventive, and personalized medicine attitude
Complex analysis of the personalized pharmacotherapy in the management of COVID-19 patients and suggestions for applications of predictive, preventive, and personalized medicine attitude. Lei-Yun Wang, et al. EPMA J. 2021 Sep;12(3):307-324. PMC8283099, F5

Functional variations in actionable pharmacogenes. (A) Eight actionable pharmacogene-drug pairs in COVID-19 treatment. (B) The mechanisms of G6PD in the occurrence of drug toxicity. The box with the gene name indicates the crucial pharmacogenes involved in the pathway. The arrow in the pathway indicates stimulation or conversion, while the “T”-type arrow indicates an inhabitation instead. (C) Frequency analyses for functional variants in G6PD. (D) The mechanisms of IFNL3 and IFNL4 in facilitating drug efficacy. The box with gene name indicates the crucial pharmacogenes involved in the pathway, and the box with a “P” mark on the upper left side indicates a phosphorylated protein. The arrow in the pathway indicates stimulation or conversion, while the “T”-type arrow indicates inhibition instead. The large yellow ellipse indicates the nucleus of cells, and the process in the ellipse indicated that this process occurred inside the cell nucleus and vice versa. (E) Frequency analyses for functional variants in IFNL3. (F) Frequency analyses for functional variants in IFNL4. For (C), (E) and (F), the Y-axis indicates the frequency of variations, while the X-axis indicates the fold change of variations. For fold change computation, the mean frequency of each functional variation among all populations was utilized as the standard. Different colours indicate different populations, as indicated in the legends. AFR-African, AMR-Latino, EAS-East Asian, SAS-South Asian, FIN-Finnish, NFE-non-Finnish European, ASJ-Ashkenazi Jewish, OTH-Other. G6PD-Glucose-6-phosphate dehydrogenase, IFNL3-interferon lambda 3, IFNL4-interferon lambda 4

Possible Homo sapiens genes, matched automatically to the figure's text: IFNL3, IFNL4, G6PD, GSR
